Relations of Homo sapiens alpha-Neu5Ac-(2->3)-beta-D-Gal-(1->3)-beta-D-GalNAc-(1->4)-[alpha-Neu5Ac-(2->8)-alpha-Neu5Ac-(2->3)]-beta-D-Gal-(1->4)-beta-D-Glc-(1<->1')-Cer in Recon X, through Pathway Commons
The pairs below are inferred automatically from reactions and complexes. Any citations are for those, not for the pair itself.

alpha-Neu5Ac-(2->3)-beta-D-Gal-(1->3)-beta-D-GalNAc-(1->4)-[alpha-Neu5Ac-(2->8)-alpha-Neu5Ac-(2->3)]-beta-D-Gal-(1->4)-beta-D-Glc-(1<->1')-Cer is produced from CMP-N-acetyl-beta-neuraminate(2-) [PMID 9266697]; beta-D-Gal-(1->3)-beta-D-GalNAc-(1->4)-[alpha-Neu5Ac-(2->8)-alpha-Neu5Ac-(2->3)]-beta-D-Gal-(1->4)-beta-D-Glc-(1<->1')-Cer [PMID 9266697].
alpha-Neu5Ac-(2->3)-beta-D-Gal-(1->3)-beta-D-GalNAc-(1->4)-[alpha-Neu5Ac-(2->8)-alpha-Neu5Ac-(2->3)]-beta-D-Gal-(1->4)-beta-D-Glc-(1<->1')-Cer is used to produce alpha-Neu5Ac-(2->3)-beta-D-Gal-(1->3)-[alpha-Neu5Ac-(2->6)]-beta-D-GalNAc-(1->4)-[alpha-Neu5Ac-(2->8)-alpha-Neu5Ac-(2->3)]-beta-D-Gal-(1->4)-beta-D-Glc-(1<->1')-Cer; alpha-Neu5Ac-(2->8)-alpha-Neu5Ac-(2->3)-beta-Gal-D-(1->3)-beta-D-GalNAc-(1->4)-[alpha-Neu5Ac-(2->8)-alpha-Neu5Ac-(2->3)]-beta-D-Gal-(1->4)-beta-D-Glc-(1<->1')-Cer [PMID 9199191]; cytidine 5'-monophosphate(2-) [PMID 9199191].
alpha-Neu5Ac-(2->3)-beta-D-Gal-(1->3)-beta-D-GalNAc-(1->4)-[alpha-Neu5Ac-(2->8)-alpha-Neu5Ac-(2->3)]-beta-D-Gal-(1->4)-beta-D-Glc-(1<->1')-Cer reacts with CMP-N-acetyl-beta-neuraminate(2-) [PMID 9199191].